Pathway: pentose phosphate pathway
Organism: Burkholderia cenocepacia (strain ATCC BAA-245 / DSM 16553 / LMG 16656 / NCTC 13227 / J2315 / CF5610) (Burkholderia cepacia (strain J2315))

Class: Carbohydrate degradation

Sub-pathway: D-ribose 5-phosphate from D-ribulose 5-phosphate (non-oxidative stage)
Step 1 of 1: Ribose-5-phosphate isomerase A, gene rpiA (BceJ2315_15220), UniProt B4E852, EC 5.3.1.6
  aldehydo-D-ribose 5-phosphate = D-ribulose 5-phosphate [RHEA:14657]
  Function: Catalyzes the reversible conversion of ribose-5-phosphate to ribulose 5-phosphate.
  Evidence for the pathway: by sequence model

Sub-pathway: D-glyceraldehyde 3-phosphate and beta-D-fructose 6-phosphate from D-ribose 5-phosphate and D-xylulose 5-phosphate (non-oxidative stage)
Step 2 of 3: Transaldolase, gene tal (BceJ2315_23930), UniProt B4E6F9, EC 2.2.1.2
  D-sedoheptulose 7-phosphate + D-glyceraldehyde 3-phosphate = D-erythrose 4-phosphate + beta-D-fructose 6-phosphate [RHEA:17053]
  Location: Cytoplasm
  Evidence for the pathway: by sequence model
